Possible Homo sapiens genes, matched automatically to the figure's text: SCD, BHLHE23, ACADSB, ACADVL, ACADS, ACAD11, ACADL, IVD, ACAD10, PPARA, BABAM2, ESR1, KERA, RARA, RXRA, PPARD, PPARG, GCDH, ACAD8, ACAD9, ACADM

Caption: PPARs signaling pathway analysis in subordinate (SUB) and dominant (DOM) mice fed standard diet compared to controls (CON). Representation of PPARs pathway in liver and skeletal muscle, based on PCR data from tissues shown in . Sub-pathways significantly upregulated in the condition of interest (SUB or DOM) compared to CON are represented with all the nodes in red. Sub-pathways significantly downregulated are represented with all the nodes in blue. SUB mice showed a downregulation in the lipid metabolism sub-pathway in liver and skeletal muscle when compared to CON. DOM exhibited a downregulation of lipid metabolism in skeletal muscle while in liver the lipid metabolism node is represented with a purple color identifying a node belonging to more than one significant sub-pathway having different behaviors (CD36-upregulated and Sc1-downregulated). DOM also showed an upregulation of gluconeogenesis in the liver. Further details on the representation of the pathway analysis appear in the Figure 1 legend. Further details on the representation of the pathway analysis appear in Figure S5. This figure will be best described with colors at the online version.
Paper: Chronic subordination stress selectively downregulates the insulin signaling pathway in liver and skeletal muscle but not in adipose tissue of male mice. Valentina Sanghez, et al. Stress. 2016 Mar 3;19(2):214-224. PMC4841025, Figure 6
Pathway figure: Chronic subordination stress selectively downregulates the insulin signaling pathway in liver and skeletal muscle but not in adipose tissue of male mice
